CellML model, repository CardiacModelling/ical-model-review: Mathematical Model Of An Adult Human Atrial Cell, 1998

Publication: PMID 9440706

This model has been curated and unit checked and is known to run and produce the correct output in PCEnv and COR.
Over the past decade, extensive voltage-clamp and action potential data from human atrial myocytes have been published from a number of laboratories. Based on these experimental data, A. Nygren, C. Fiset, L. Firek, J.W. Clark, D.S. Lindblad, R.B. Clark and W.R. Giles have published a mathematical model of the electrophysiological responses of a representative human atrial cell. Their model is sufficiently accurate to have predictive capabilities for selected aspects of the electrophysiological responses in the human atrium. Emphasis has been placed on the functional roles of the K+ currents during repolarisation.
The mathematical model is based on the classical formulation of Hodgkin and Huxley (see The Hodgkin-Huxley Squid Axon Model, 1952). Ionic currents through the sarcolemma are coupled with a fluid compartment model (see the figure below), which accounts for changes in ionic concentrations in the cytoplasm and sarcoplasmic reticulum.
The complete original paper reference is cited below:
Mathematical Model of an Adult Human Atrial Cell: The Role of K+ Currents in Repolarization, A Nygren, C. Fiset, L. Firek, J.W. Clark, D.S. Lindblad, R.B. Clark and W.R. Giles, 1998, Circulation Research , 82, 63-81. (Full text and PDF versions of the article are available for Journal Members on the Circulation Research website.) PubMed ID: 9440706

Component membrane
  values: V = -74.2525 millivolt, R = 8314 millijoule per mole kelvin, T = 306.15 kelvin, F = 96487 coulomb per mole, Cm = 0.05 nanoF, stim_start = 0.1 second, stim_end = 1e+08 second, stim_period = 1 second, stim_duration = 0.006 second, stim_amplitude = -280 picoA
  i_Stim = {stim_amplitude if time >= stim_start and time <= stim_end and time - stim_start - floor((time - stim_start) / stim_period) * stim_period <= stim_duration; otherwise 0}
  d(V)/dtime = (-1) / Cm * (i_Stim + i_Na + i_Ca_L + i_t + i_sus + i_K1 + i_Kr + i_Ks + i_B_Na + i_B_Ca + i_NaK + i_CaP + i_NaCa)
Component sodium_current
  values: P_Na = 0.0016 nanolitre per second
  i_Na = P_Na * m^3 * (0.9 * h1 + 0.1 * h2) * Na_c * V * F^2 / (R * T) * (exp((V - E_Na) * F / (R * T)) - 1) / (exp(V * F / (R * T)) - 1)
  E_Na = R * T / F * ln(Na_c / Na_i)
Component sodium_current_m_gate
  values: m = 0.0032017
  d(m)/dtime = (m_infinity - m) / tau_m
  m_infinity = 1 / (1 + exp((V + 27.12) / (-8.21)))
  tau_m = 4.2e-05 * exp(-((V + 25.57) / 28.8)^2) + 2.4e-05
Component sodium_current_h1_gate
  values: h1 = 0.8814
  d(h1)/dtime = (h_infinity - h1) / tau_h1
  h_infinity = 1 / (1 + exp((V + 63.6) / 5.3))
  tau_h1 = 0.03 / (1 + exp((V + 35.1) / 3.2)) + 0.0003
Component sodium_current_h2_gate
  values: h2 = 0.8742
  d(h2)/dtime = (h_infinity - h2) / tau_h2
  tau_h2 = 0.12 / (1 + exp((V + 35.1) / 3.2)) + 0.003
Component L_type_Ca_channel
  values: g_Ca_L = 6.75 nanoS, E_Ca_app = 60 millivolt, k_Ca = 0.025 millimolar
  i_Ca_L = g_Ca_L * d_L * open_prob * driving_term_ohmic
  f_Ca = Ca_d / (Ca_d + k_Ca)
  open_prob = d_L * (f_Ca * f_L_1 + (1 - f_Ca) * f_L_2)
  driving_term_ohmic = V - E_Ca_app
Component L_type_Ca_channel_d_L_gate
  values: d_L = 1.3005e-05
  d(d_L)/dtime = (d_L_infinity - d_L) / tau_d_L
  d_L_infinity = 1 / (1 + exp((V + 9) / (-5.8)))
  tau_d_L = 0.0027 * exp(-((V + 35) / 30)^2) + 0.002
Component L_type_Ca_channel_f_L1_gate
  values: f_L_1 = 0.9986
  d(f_L_1)/dtime = (f_L_infinity - f_L_1) / tau_f_L1
  f_L_infinity = 1 / (1 + exp((V + 27.4) / 7.1))
  tau_f_L1 = 0.161 * exp(-((V + 40) / 14.4)^2) + 0.01
Component L_type_Ca_channel_f_L2_gate
  values: f_L_2 = 0.9986
  d(f_L_2)/dtime = (f_L_infinity - f_L_2) / tau_f_L2
  tau_f_L2 = 1.3323 * exp(-((V + 40) / 14.2)^2) + 0.0626
Component Ca_independent_transient_outward_K_current
  values: g_t = 7.5 nanoS
  i_t = g_t * r * s * (V - E_K)
  E_K = R * T / F * ln(K_c / K_i)
Component Ca_independent_transient_outward_K_current_r_gate
  values: r = 0.0010678
  d(r)/dtime = (r_infinity - r) / tau_r
  r_infinity = 1 / (1 + exp((V - 1) / (-11)))
  tau_r = 0.0035 * exp(-(V / 30)^2) + 0.0015
Component Ca_independent_transient_outward_K_current_s_gate
  values: s = 0.949
  d(s)/dtime = (s_infinity - s) / tau_s
  s_infinity = 1 / (1 + exp((V + 40.5) / 11.5))
  tau_s = 0.4812 * exp(-((V + 52.45) / 14.97)^2) + 0.01414
Component sustained_outward_K_current
  values: g_sus = 2.75 nanoS
  i_sus = g_sus * r_sus * s_sus * (V - E_K)
Component sustained_outward_K_current_r_sus_gate
  values: r_sus = 0.00015949
  d(r_sus)/dtime = (r_sus_infinity - r_sus) / tau_r_sus
  r_sus_infinity = 1 / (1 + exp((V + 4.3) / (-8)))
  tau_r_sus = 0.009 / (1 + exp((V + 5) / 12)) + 0.0005
Component sustained_outward_K_current_s_sus_gate
  values: s_sus = 0.9912
  d(s_sus)/dtime = (s_sus_infinity - s_sus) / tau_s_sus
  s_sus_infinity = 0.4 / (1 + exp((V + 20) / 10)) + 0.6
  tau_s_sus = 0.047 / (1 + exp((V + 60) / 10)) + 0.3
Component delayed_rectifier_K_currents
  values: g_Ks = 1 nanoS, g_Kr = 0.5 nanoS
  i_Ks = g_Ks * n * (V - E_K)
  i_Kr = g_Kr * p_a * p_i * (V - E_K)
Component delayed_rectifier_K_currents_n_gate
  values: n = 0.0048357
  d(n)/dtime = (n_infinity - n) / tau_n
  n_infinity = 1 / (1 + exp((V - 19.9) / (-12.7)))
  tau_n = 0.7 + 0.4 * exp(-((V - 20) / 20)^2)
Component delayed_rectifier_K_currents_pa_gate
  values: p_a = 0.0001
  d(p_a)/dtime = (p_a_infinity - p_a) / tau_p_a
  p_a_infinity = 1 / (1 + exp((V + 15) / (-6)))
  tau_p_a = 0.03118 + 0.21718 * exp(-((V + 20.1376) / 22.1996)^2)
Component delayed_rectifier_K_currents_pi_gate
  p_i = 1 / (1 + exp((V + 55) / 24))
Component inward_rectifier
  values: g_K1 = 3 nanoS
  i_K1 = g_K1 * (K_c / 1)^0.4457 * (V - E_K) / (1 + exp(1.5 * (V - E_K + 3.6) * F / (R * T)))
Component background_currents
  values: g_B_Na = 0.060599 nanoS, g_B_Ca = 0.078681 nanoS
  i_B_Na = g_B_Na * (V - E_Na)
  i_B_Ca = g_B_Ca * (V - E_Ca)
  E_Ca = R * T / (2 * F) * ln(Ca_c / Ca_i)
Component sodium_potassium_pump
  values: k_NaK_K = 1 millimolar, k_NaK_Na = 11 millimolar, i_NaK_max = 70.8253 picoA
  i_NaK = i_NaK_max * K_c / (K_c + k_NaK_K) * Na_i^1.5 / (Na_i^1.5 + k_NaK_Na^1.5) * (V + 150) / (V + 200)
Component sarcolemmal_calcium_pump_current
  values: i_CaP_max = 4 picoA, k_CaP = 0.0002 millimolar
  i_CaP = i_CaP_max * Ca_i / (Ca_i + k_CaP)
Component Na_Ca_ion_exchanger_current
  values: k_NaCa = 0.0374842 picoA per millimolar 4, d_NaCa = 0.0003 per millimolar 4, gamma = 0.45
  i_NaCa = k_NaCa * (Na_i^3 * Ca_c * exp(gamma * F * V / (R * T)) - Na_c^3 * Ca_i * exp((gamma - 1) * V * F / (R * T))) / (1 + d_NaCa * (Na_c^3 * Ca_i + Na_i^3 * Ca_c))
Component intracellular_ion_concentrations
  values: Na_i = 8.5547 millimolar, Ca_i = 6.729e-05 millimolar, K_i = 129.435 millimolar, Ca_d = 7.2495e-05 millimolar, phi_Na_en = -1.68 picoA, Vol_i = 0.005884 nanolitre, tau_di = 0.01 second
  Vol_d = 0.02 * Vol_i
  d(Na_i)/dtime = (-(i_Na + i_B_Na + 3 * i_NaK + 3 * i_NaCa + phi_Na_en)) / (Vol_i * F)
  d(K_i)/dtime = (-(i_t + i_sus + i_K1 + i_Kr + i_Ks - 2 * i_NaK)) / (Vol_i * F)
  d(Ca_i)/dtime = (-(-i_di + i_B_Ca + i_CaP - 2 * i_NaCa + i_up - i_rel)) / (2 * Vol_i * F) - (0.08 * dOTCdt + 0.16 * dOTMgCdt + 0.045 * dOCdt)
  d(Ca_d)/dtime = (-(i_Ca_L + i_di)) / (2 * Vol_d * F)
  i_di = (Ca_d - Ca_i) * 2 * F * Vol_d / tau_di
Component intracellular_Ca_buffering
  values: O_C = 0.0275, O_TC = 0.0133, O_TMgC = 0.1961, O_TMgMg = 0.7094, Mg_i = 2.5 millimolar
  d(O_C)/dtime = 200000 * Ca_i * (1 - O_C) - 476 * O_C
  dOCdt = d(O_C)/dtime
  d(O_TC)/dtime = 78400 * Ca_i * (1 - O_TC) - 392 * O_TC
  dOTCdt = d(O_TC)/dtime
  d(O_TMgC)/dtime = 200000 * Ca_i * (1 - O_TMgC - O_TMgMg) - 6.6 * O_TMgC
  dOTMgCdt = d(O_TMgC)/dtime
  d(O_TMgMg)/dtime = 2000 * Mg_i * (1 - O_TMgC - O_TMgMg) - 666 * O_TMgMg
Component cleft_space_ion_concentrations
  values: Na_c = 130.011 millimolar, Ca_c = 1.8147 millimolar, K_c = 5.3581 millimolar, tau_Na = 14.3 second, tau_K = 10 second, tau_Ca = 24.7 second, Na_b = 130 millimolar, Ca_b = 1.8 millimolar, K_b = 5.4 millimolar
  Vol_c = 0.136 * Vol_i
  d(Na_c)/dtime = (Na_b - Na_c) / tau_Na + (i_Na + i_B_Na + 3 * i_NaK + 3 * i_NaCa + phi_Na_en) / (Vol_c * F)
  d(K_c)/dtime = (K_b - K_c) / tau_K + (i_t + i_sus + i_K1 + i_Kr + i_Ks - 2 * i_NaK) / (Vol_c * F)
  d(Ca_c)/dtime = (Ca_b - Ca_c) / tau_Ca + (i_Ca_L + i_B_Ca + i_CaP - 2 * i_NaCa) / (2 * Vol_c * F)
Component Ca_handling_by_the_SR
  values: I_up_max = 2800 picoA, k_cyca = 0.0003 millimolar, k_srca = 0.5 millimolar, k_xcs = 0.4, alpha_rel = 200000 picoA per millimolar, Ca_rel = 0.6465 millimolar, Ca_up = 0.6646 millimolar, Vol_up = 0.0003969 nanolitre, Vol_rel = 4.41e-05 nanolitre, r_recov = 0.815 per second, O_Calse = 0.4369, F1 = 0.4284, F2 = 0.0028, tau_tr = 0.01 second, k_rel_i = 0.0003 millimolar, k_rel_d = 0.003 millimolar
  i_up = I_up_max * (Ca_i / k_cyca - k_xcs^2 * Ca_up / k_srca) / ((Ca_i + k_cyca) / k_cyca + k_xcs * (Ca_up + k_srca) / k_srca)
  i_tr = (Ca_up - Ca_rel) * 2 * F * Vol_rel / tau_tr
  i_rel = alpha_rel * (F2 / (F2 + 0.25))^2 * (Ca_rel - Ca_i)
  d(O_Calse)/dtime = 480 * Ca_rel * (1 - O_Calse) - 400 * O_Calse
  d(Ca_rel)/dtime = (i_tr - i_rel) / (2 * Vol_rel * F) - 31 * d(O_Calse)/dtime
  d(Ca_up)/dtime = (i_up - i_tr) / (2 * Vol_up * F)
  d(F1)/dtime = r_recov * (1 - F1 - F2) - r_act * F1
  d(F2)/dtime = r_act * F1 - r_inact * F2
  r_act = 203.8 * ((Ca_i / (Ca_i + k_rel_i))^4 + (Ca_d / (Ca_d + k_rel_d))^4)
  r_inact = 33.96 + 339.6 * (Ca_i / (Ca_i + k_rel_i))^4